acetoin biosynthesis III

Organism: Saccharomyces cerevisiae S288C
Source: YeastCyc 27.5

Identifier: PWY3O-440
Pathway class: Pyruvate Fermentation to Acetoin
Linked pathways: pyruvate -> glycolysis
Evidence: computational, experimental
References: PMID 16535224, 2404950, 6383467

Summary:
Many yeast and bacterial species ferment pyruvate to 2,3-butanediol via the intermediate, acetoin. Although acetoin is a flavorless compound, it is a precursor to some off-odor compounds, such as diacetyl, which can be unfavorable in beer and wine. Acetoin and 2,3-butanediol are both by-products of alcoholic fermentation by S. cerevisiae and other wine yeasts. Acetoin production during alcoholic fermentation depends on the yeast strain and other variables such as substrate and temperature (as reported in [PMID 16535224]). Wine yeasts with high fermentation power generally produce low acetoin levels and large amounts of ethanol and higher alcohols (alcohols with more than 2 carbons) (as reported in [PMID 16535224]).

Reactions in order:
1. H+ + pyruvate => acetaldehyde + CO2 (EC 4.1.1.1; RXN-6161)
   enzyme: pyruvate decarboxylase, encoded by PDC5 (YLR134W); evidence: experimental, PMID 10234824
   enzyme: pyruvate carboxy-lyase, encoded by PDC1 (YLR044C); evidence: experimental, PMID 8828822. Note: PDC1 is one of five 2-oxo acid decarboxylases (PDC1, PDC5, PDC6, ARO10, and THI3) involved in amino acid catabolism in yeast via pathways known as the Ehrlich pathways. In these pathways, the amino acids are first transaminated to the corresponding 2-oxo acids, which are then decarboxylated by one or more of these decarboxylases to aldehydes. The aldehydes, in turn, are converted to alcohols, collectively known as fusel alcohols [PMID 12499363]. It was shown that either one of these 5 decarboxylases is sufficient to allow the catabolism of L-isoleucine to 2-methylbutanol [PMID 10753893].
   enzyme: pyruvate carboxy-lyase, encoded by PDC6 (YGR087C); evidence: experimental, PMID 1744053
2. 2 acetaldehyde => acetoin (RXN3O-470)
   enzyme: acetoin synthase, encoded by PDC6 (YGR087C), PDC5 (YLR134W), PDC1 (YLR044C); evidence: experimental, PMID 6383467
3. H+ + pyruvate + acetaldehyde => acetoin + CO2 (RXN0-2022)
   enzyme: pyruvate decarboxylase, encoded by PDC6 (YGR087C), PDC5 (YLR134W), PDC1 (YLR044C); evidence: experimental, PMID 6383467

Genes (3): PDC5, PDC1, PDC6
